Transcription factor: IKBKB (inhibitor of nuclear factor kappa B kinase subunit beta)
Species: Homo sapiens
Database: TRRUST v2
Content: regulatory links found by sentence-based text mining and checked by hand

Repressed targets (4):
- CD44 (CD44 molecule (IN blood group)): PMID 18600306
- MMP9 (matrix metallopeptidase 9): PMID 18600306
- NOS2 (nitric oxide synthase 2): PMID 17478759
- VCAM1 (vascular cell adhesion molecule 1): PMID 18600306

Targets, direction not stated (2):
- TP53 (tumor protein p53): PMID 24006445
- CXCL8 (C-X-C motif chemokine ligand 8): PMID 12296854
